EC 2.1.2.1: glycine hydroxymethyltransferase (BRENDA) (part 11 of 11)
Reaction: 5,10-methylenetetrahydrofolate + glycine + H2O = tetrahydrofolate + L-serine

Protein in Hordeum vulgare Bob / Pisum sativum Progress 9: studied in [Zhang 2010]
Natural substrates and products in Hordeum vulgare Bob / Pisum sativum Progress 9: 5,10-methylenetetrahydrofolate + glycine + H2O <=> tetrahydrofolate + L-serine [Zhang 2010]

Protein in Methanospirillum hungatei GP1: studied in [Lin 1998]
Substrates and products in Methanospirillum hungatei GP1: tetrahydrofolate + L-serine -> 5,10-methylenetetrahydrofolate + glycine + H2O [Lin 1998]

Protein in Methanocaldococcus jannaschii DSM 2661: glyA (Q58992) [Angelucci 2014]
Substrates and products in Methanocaldococcus jannaschii DSM 2661: NADH + coenzyme Q10 -> ? [Angelucci 2014]

Protein in Burkholderia pseudomallei ATCC 23343: A0A069BAT4 (gene glyA) [Milano 2015]
Natural substrates and products in Burkholderia pseudomallei ATCC 23343: 5,10-methylenetetrahydrofolate + glycine + H2O <=> tetrahydrofolate + L-serine [Milano 2015]

Protein in Campylobacter jejuni ATCC 33560: glyA (Q9S6K1) (gene glyA) [Milano 2015]
Natural substrates and products in Campylobacter jejuni ATCC 33560: 5,10-methylenetetrahydrofolate + glycine + H2O <=> tetrahydrofolate + L-serine [Milano 2015]

Protein in Rickettsia rickettsii Sheila Smith: glyA (A8GTI9) (gene glyA) [Milano 2015]
Natural substrates and products in Rickettsia rickettsii Sheila Smith: 5,10-methylenetetrahydrofolate + glycine + H2O <=> tetrahydrofolate + L-serine [Milano 2015]

Protein in Staphylococcus aureus COL: glyA (Q5HE87) (gene glyA) [Milano 2015]
Natural substrates and products in Staphylococcus aureus COL: 5,10-methylenetetrahydrofolate + glycine + H2O <=> tetrahydrofolate + L-serine [Milano 2015]

Protein in Pseudoxanthomonas taiwanensis AL17: A0A921P1D6 [Maruf 2023]
Natural substrates and products in Pseudoxanthomonas taiwanensis AL17: tetrahydrofolate + L-serine <=> 5,10-methylenetetrahydrofolate + glycine + H2O [Maruf 2023]

Protein in Escherichia coli AB90054: studied in [Zuo 2007]

References:
[Zuo 2007] Zuo, Z.; Zheng, Z.; Liu, Z.; Yi, Q.; Zou, G. Cloning, DNA shuffling and expression of serine hydroxymethyltransferase gene from Escherichia coli strain AB90054 (2007), Enzyme Microb. Technol., 40, 569-577.
[Zhang 2010] Zhang, Y.; Sun, K.; Sandoval, F.J.; Santiago, K.; Roje, S. One-carbon metabolism in plants: characterization of a plastid serine hydroxymethyltransferase (2010), Biochem. J., 430, 97-105.
[Lin 1998] Lin, Z.; Sparling, R. Investigation of serine hydroxymethyltransferase in methanogens (1998), Can. J. Microbiol., 44, 652-656.
[Angelucci 2014] Angelucci, F.; Morea, V.; Angelaccio, S.; Saccoccia, F.; Contestabile, R.; Ilari, A. The crystal structure of archaeal serine hydroxymethyltransferase reveals idiosyncratic features likely required to withstand high temperatures (2014), Proteins, 82, 3437-3449.
[Milano 2015] Milano, T.; Di Salvo, M.L.; Angelaccio, S.; Pascarella, S. Conserved water molecules in bacterial serine hydroxymethyltransferases (2015), Protein Eng. Des. Sel., 28, 415-426.
[Maruf 2023] Maruf, I.F.; Restiawaty, E.; Syihab, S.F.; Honda, K.; Akhmaloka, K. Characterization of thermostable serine hydroxymethyltransferase for beta-hydroxy amino acids synthesis (2023), Amino Acids, 55, 75-88.